Organism: Homo sapiens
Source: CancerGeneCensus, cancer syndrome

Members (2):
- BRCA1, BRCA2

Category: hereditary breast/ovarian cancer